Butedronate tetrasodium (USAN)
KEGG drug D03188
Also called: Teceos (TN)

[Properties]
  Formula: C5H6O10P2. 4Na
  Exact mass: 379.9027
  Mol weight: 380.00

[Efficacy]
  Diagnostic aid (bone imaging)

[Class]
  Musculo-skeletal system agent
  DG03232  Osteoporosis agent
  DG01600  Bisphosphonate

[Classification]
  Drug groups > Musculo-skeletal system agent > DG03232  Osteoporosis agent > DG01600  Bisphosphonate

[Cross-references]
  CAS: 97772-98-0
  PubChem: 17397342
  LigandBox: D03188
